HADHB: innate immunity interactions
Curated in InnateDB. Organism: Homo sapiens.

- ADRB2 interacts with HADHB (physical association). coimmunoprecipitation, epithelial cell, embryonic kidney cell line, PMID 23798571; affinity chromatography technology, PMID 23798571
- CDK2 interacts with HADHB (physical association). coimmunoprecipitation, embryonic stem cell line, PMID 21319273; affinity chromatography technology, PMID 21319273